Curated chemical-gene interactions, Comparative Toxicogenomics Database
Organism: organism not stated

Interactions in context:
- the compound binds to and results in increased activity of ADRB3 protein (PMID 7520314)

Compound: BRL 26830A (MeSH C039248)
